Possible Homo sapiens genes, matched automatically to the figure's text: SNCA, TH, HTRA2, CASP9

Caption: Pathway showing genes involved in Parkinson's disease (Courtesy: KEGG pathway).
Paper: Interaction Map and Selection of microRNA Targets in Parkinson's Disease-Related Genes. Shinde Santosh P., et al. J Biomed Biotechnol. 2009;2009:363145. PMC2774487, F2
Pathway figure: Pathway showing genes involved in Parkinson's disease (Courtesy: KEGG pathway)
